# Fzd2
Organism: Mus musculus
Protein name: Frizzled-2

Ligands in cell-cell communication lists:
Wnt5a (Protein Wnt-5a): listed by Baccin 2020, Cain 2020, CellChatDB v2, CellTalkDB, ConnectomeDB2025, LIANA mouse consensus, NicheNet v1, OmniPath ligrecextra, Skelly 2018; ncWNT signalling; secreted signaling; KEGG: mmu04310; stimulation; Cytokine; secreted ligand; curators' verdict: correct; PMID 24032637, 19910923, 25845934, 25605717, 9389482, 2808370, 19008118
Sfrp1 (Secreted frizzled-related protein 1): listed by Baccin 2020, Cain 2020, CellTalkDB, ConnectomeDB2025, LIANA mouse consensus, OmniPath ligrecextra, Skelly 2018, Yuzwa 2016; inferred from the human pair; inhibition; secreted ligand; curators' verdict: incorrect; PMID 16172602, 6172602
Wnt3a (Protein Wnt-3a): listed by Baccin 2020, Cain 2020, CellTalkDB, ConnectomeDB2025, NicheNet v1, OmniPath ligrecextra, Skelly 2018; predicted; stimulation; secreted ligand; curators' verdict: not expressed; PMID 25605717, 19910923, 28733458, 18215320
Wnt4 (Protein Wnt-4): listed by Baccin 2020, Cain 2020, CellTalkDB, ConnectomeDB2025, NicheNet v1, OmniPath ligrecextra, Skelly 2018; stimulation; secreted ligand; curators' verdict: correct; PMID 25605717, 31216173, 12325120
Wnt11 (Protein Wnt-11): listed by CellChatDB v2, ConnectomeDB2025, LIANA mouse consensus, OmniPath ligrecextra; ncWNT signalling; secreted signaling; KEGG: mmu04310; inferred from the human pair; stimulation; PMID 29717114
Wnt3 (Proto-oncogene Wnt-3): listed by CellTalkDB, ConnectomeDB2025, NicheNet v1; inferred from the human pair; predicted; PMID 31907106, 28733458
Wnt5b (Protein Wnt-5b): listed by CellChatDB v2, ConnectomeDB2025, OmniPath ligrecextra; ncWNT signalling; secreted signaling; KEGG: mmu04310; stimulation; PMID 25605717, 27036869
Wnt1 (Proto-oncogene Wnt-1): listed by ConnectomeDB2025, NicheNet v1; inferred from the human pair; predicted; PMID 28733458
Wnt2 (Protein Wnt-2): listed by CellTalkDB, ConnectomeDB2025; inferred from the human pair; PMID 24032637, 32766155
Frzb (Secreted frizzled-related protein 3): listed by Yuzwa 2016
Ror1 (Inactive tyrosine-protein kinase transmembrane receptor ROR1): listed by OmniPath ligrecextra; stimulation
Ror2 (Tyrosine-protein kinase transmembrane receptor ROR2): listed by OmniPath ligrecextra; stimulation; PMID 12839624
Ryk (Inactive tyrosine-protein kinase RYK): listed by OmniPath ligrecextra; stimulation
Sfrp2 (Secreted frizzled-related protein 2): listed by Yuzwa 2016
Sfrp4 (Secreted frizzled-related sequence protein 4): listed by Yuzwa 2016
Sfrp5 (Secreted frizzled-related protein 5): listed by Yuzwa 2016
Wnt10b (Protein Wnt-10b): listed by NicheNet v1; predicted
Wnt7b (Protein Wnt-7b): listed by ConnectomeDB2025; inferred from the human pair; PMID 28733458
Wnt8a (Protein Wnt-8a): listed by NicheNet v1; predicted
Wnt8b (Protein Wnt-8b): listed by NicheNet v1; predicted